Organism: Homo sapiens
Source: CollecTRI2
Regulator class: DNA-binding transcription factor
Content: signed links from curated resources and from text mining of abstracts (ExTRI2); counts in brackets are statements of an increase or a decrease

Activated targets (3):
- ACTA1 (actin alpha 1, skeletal muscle): ExTRI2; PMID 26330748
- SOX2 (SRY-box transcription factor 2): ExTRI2; PMID 36417870
- POU5F1 (POU class 5 homeobox 1): ExTRI2; PMID 31871777

Repressed targets (3):
- CDH1 (cadherin 1): ExTRI2 (1 up, 2 down); PMID 36647029, 25313085, 35292107
- EVI5L (ecotropic viral integration site 5 like): ExTRI2 (0 up, 2 down); PMID 27956704
- FCMR (Fc mu receptor): ExTRI2 (0 up, 2 down); PMID 32572908

Targets with no sign in the literature, given a positive sign by the database's default rules (10):
- BGLAP (bone gamma-carboxyglutamate protein): ExTRI2; PMID 31066043
- DCBLD2 (discoidin, CUB and LCCL domain containing 2): ExTRI2; PMID 36727359
- FOS (Fos proto-oncogene, AP-1 transcription factor subunit): ExTRI2; PMID 36727359
- MIR148A (microRNA 148a): ExTRI2; PMID 26638007
- MIR34A (microRNA 34a): ExTRI2; PMID 28078014, 25043055
- SHISA7 (shisa family member 7): ExTRI2; PMID 36727359
- ST6GAL2 (ST6 beta-galactoside alpha-2,6-sialyltransferase 2): ExTRI2; PMID 36727359
- TGIF2LX (TGFB induced factor homeobox 2 like X-linked): ExTRI2; PMID 12226713
- TSPEAR (thrombospondin type laminin G domain and EAR repeats): ExTRI2; PMID 38213725
- TXNIP (thioredoxin interacting protein): ExTRI2; PMID 36727359

Regulator: TGIF2 (TGFB induced factor homeobox 2)
